One subsystem of iG2583_1286, a genome-scale metabolic model of Escherichia coli O55:H7 str. CB9615: 4 reactions and 5 genes.

reaction | equation | compartment | EC | gene rule | PMID
O-acetyl-L-serine sulfhydrylase | O-Acetyl-L-serine + Thiosulfate → Acetate + S-Sulfo-L-cysteine | cytosol | 2.5.1.47 | cysM | -
Glutathione peridoxase | 2 Reduced glutathione + Hydrogen peroxide → Oxidized glutathione + 2 H2O | cytosol | 1.11.1.9 | btuE | -
Agmatine/putrescine antiporter (periplasm) | Agmatine [periplasm] + Putrescine [cytosol] ⇌ Agmatine [cytosol] + Putrescine [periplasm] | several | - | pheP | -
Diguanylate cyclase | 2 GTP → Cyclic diguanosine monophosphate + 2 Diphosphate | cytosol | - | lsrD or lsrC | -

Subsystem: Exchange